Pathway figure: Potential molecular mechanism of NEFA inducing apoptosis in GCs
Paper: Non-esterified Fatty Acid-Induced Reactive Oxygen Species Mediated Granulosa Cells Apoptosis Is Regulated by Nrf2/p53 Signaling Pathway. Yiru Wang, et al. Antioxidants (Basel). 2020 Jun;9(6):523. PMC7346109, F8

Caption: The potential molecular mechanism of NEFA inducing apoptosis in GCs. NEFA induced ROS accumulation, endoplasmic reticulum stress, and apoptosis in granulosa cells. The addition of antioxidant NAC proved that the ROS mediated apoptosis induced by NEFA was regulated by Nrf2/HO-1 and p53/Bax pathway.
